MNXR189111: Propanoate:CoA ligase (AMP-forming) Propanoate metabolism

Reaction: propanoate (MNXM1094052) + H(+) (MNXM1) + ATP (MNXM3) = propanoyl-AMP(1-) (MNXM1103578) + diphosphate (MNXM11)
Mass and charge balanced.
EC numbers: 6.2.1.1 (acetate--CoA ligase); 6.2.1.17 (propionate--CoA ligase)

The same reaction in each source database:
- BiGG r0318 (Propanoate:CoA ligase (AMP-forming) Propanoate metabolism): Diphosphate + Propinol adenylate = ATP C10H12N5O13P3 + H+ + Propionate (n-C3:0)
- BiGG r0319 (Propanoate:CoA ligase (AMP-forming) Propanoate metabolism): Diphosphate + Propinol adenylate = ATP C10H12N5O13P3 + H+ + Propionate (n-C3:0)
- KEGG R01354 (ATP:propanoate adenylyltransferase): ATP + Propanoate <=> Diphosphate + Propionyladenylate
- ModelSEED rxn00986 (ATP:propanoate adenylyltransferase; ATP:propanoate adenyltransferase; R01354): ATP + Propionate = PPi + Propionyladenylate
- ModelSEED rxn33029 (ATP:propanoate adenyltransferase; ATP:propanoate adenylyltransferase; rxn642_p): PPi + Propionyladenylate = ATP + Propionate
- ModelSEED rxn35418 (ATP:propanoate adenyltransferase; ATP:propanoate adenylyltransferase; R_APAT): ATP + Propionate = PPi + Propionyladenylate
- VMH r0318: h + ATP + Propionate => Diphosphate + Propinol adenylate
- VMH r0318i: h + ATP + Propionate => Diphosphate + Propinol adenylate
- VMH r0319: h + ATP + Propionate => Diphosphate + Propinol adenylate
